Sonic hedgehog signaling controls dentate gyrus patterning and adult neurogenesis in the hippocampus
Sonic hedgehog signaling controls dentate gyrus patterning and adult neurogenesis in the hippocampus. Francesca Antonelli, et al. Neural Regen Res. 2019 Jan;14(1):59-61. PMC6263010, F1

Sonic Hedgehog (Shh) pathway deregulation alters the cell stage composition of dentate gyrus (DG) in Ptch1+/– mice.(A) Schematic representation of adult neurogenesis in the hippocampal DG and relative stage specific markers with representative immunostaining images and (B) quantification for glial fibrillary acidic protein (GFAP), Sex determining region Y (SRY) box 2 (Sox2), doublecortin (DCX), and mature granule (NeuN) at 8 months of age. Upward and downward arrows respectively represent an increase or deacrease in the number of labelled cells in Ptch1+/– compared to wild-type (WT) mice. Images, 20× magnification, scale bar: 50 µm; 100× magnification, scale bar: 10 µm. The number of mice used per test is indicated in the graphs (n). Data are reported as mean ± SEM. *P < 0.05, **P < 0.01 for comparison with controls (Student’s t-test). Modified from Antonelli et al. (2018). Ptch1: Patched1.

Automatic matches of the figure's words to Homo sapiens gene names (unchecked): MICE, GFAP, SOX2, DCX, PTCH1
Automatic matches of the figure's words to Mus musculus gene names (unchecked): Gfap, Sox2, Dcx, Ptch1
